MNXR174185: adenosylcobinamide kinase/adenosylcobinamide-phosphate guanylyltransferase

Reaction: adenosylcob(III)inamide (MNXM1103715) + Purine-Triphosphates (MNXM680940) = adenosylcob(III)inamide phosphate (MNXM1104880) + Purine-Diphosphates (MNXM680938)
Not balanced or not checked.
Compounds:
- adenosylcob(III)inamide (MNXM1103715; chebi:2480), C58H84CoN16O11, charge 1, SMILES CC1=C2N3[C@H]([C@H](CC(N)=O)[C@@]2(C)CCC(=O)NC[C@@H](C)O)[C@]2(C)[N+]4=C(C(C)=C5[N+]6=C(C=C7[N+](=C1[C@@H](CCC(N)=O)C7(C)C)[Co-2]364C[C@H]1O[C@@H](N3C=NC4=C3N=CN=C4N)[C@H](O)[C@@H]1O)[C@@H](CCC(N)=O)[C@]5(C)CC(N)=O)[C@@H](CCC(N)=O)[C@]2(C)CC(N)=O
- Purine-Triphosphates (MNXM680940; seedM:cpd27999), C5H9O13P3*, charge -3, SMILES [*][C@@H]1O[C@H](COP(=O)([O-])OP(=O)([O-])OP(=O)([O-])O)[C@@H](O)[C@H]1O
- adenosylcob(III)inamide phosphate (MNXM1104880; chebi:58502), C58H83CoN16O14P, charge -1, SMILES CC1=C2N3[C@H]([C@H](CC(N)=O)[C@@]2(C)CCC(=O)NC[C@@H](C)OP(=O)([O-])[O-])[C@]2(C)[N+]4=C(C(C)=C5[N+]6=C(C=C7[N+](=C1[C@@H](CCC(N)=O)C7(C)C)[Co-2]364C[C@H]1O[C@@H](N3C=NC4=C3N=CN=C4N)[C@H](O)[C@@H]1O)[C@@H](CCC(N)=O)[C@]5(C)CC(N)=O)[C@@H](CCC(N)=O)[C@]2(C)CC(N)=O
- Purine-Diphosphates (MNXM680938; seedM:cpd27996), C5H9O10P2*, charge -2, SMILES [*][C@@H]1O[C@H](COP(=O)([O-])OP(=O)([O-])O)[C@@H](O)[C@H]1O
EC numbers: 2.7.1.156 (adenosylcobinamide kinase)

The same reaction in each source database:
- ModelSEED rxn17672 (adenosylcobinamide kinase/adenosylcobinamide-phosphate guanylyltransferase; 2.7.1.156-RXN.c; AdoCbi kinase/AdoCbi-phosphate guanylyltransferase; CobU; RTP:adenosylcobinamide phosphotransferase; adenosylcobinamide kinase): Adenosyl cobinamide + Purine-Triphosphates = H+ + Adenosyl cobinamide phosphate + Purine-Diphosphates
